Phosphorylation of a WRKY Transcription Factor by Two Pathogen-Responsive MAPKs Drives Phytoalexin Biosynthesis in Arabidopsis
Phosphorylation of a WRKY Transcription Factor by Two Pathogen-Responsive MAPKs Drives Phytoalexin Biosynthesis in Arabidopsis. Guohong Mao, et al. Plant Cell. 2011 Apr;23(4):1639-1653. PMC3101563, F10

A Model Depicting the Involvement of WRKY33 Downstream of MPK3/MPK6 Cascade in Regulating Camalexin Biosynthesis in Plants Challenged by Pathogens.A simplified camalexin biosynthetic pathway and its regulatory pathway are placed in separate rectangular boxes with dashed outlines. Genes whose expressions are induced by pathogen infection and MPK3/MPK6 activation are marked by bold, italic font. Arrows with solid lines are used to connect WRKY33 and its direct target genes based on ChIP-qPCR analysis. WRKY33 binds constitutively to the W-box cis-elements. Upon phosphorylation by MPK3/MPK6, WRKY33 is able to activate the expression of its target genes, including WRKY33, forming a potential positive feedback regulatory loop downstream of MPK3/MPK6 cascade. The activation of WRKY33 at both transcriptional and posttranslational levels eventually drives the high-level activation of camalexin biosynthetic genes and the induction of camalexin biosynthesis. One arrow may represent multiple steps because of unknown components.[See online article for color version of this figure.]

Automatic matches of the figure's words to Homo sapiens gene names (unchecked): ALAS2, PRDX2, TYRP1, SERPINE1, MAP3K1, MAP2K4
